Reaction: Ferrichrome C24H38FeN9O11 [side 1] = Ferrichrome C24H38FeN9O11 [side 2]
Mass and charge balanced. Transport between compartments.
Compounds:
- Ferrichrome C24H38FeN9O11 (MNXM164768; biggM:ferrich)

The same reaction in each source database:
- BiGG: Ferrichrome C24H38FeN9O11 [model boundary] = Ferrichrome C24H38FeN9O11 [extracellular]

Names: Ferrichrome exchange

Source identifiers: BiGG EX_ferrich_e
MetaNetX MNXR142969
